Organism: Cupriavidus metallidurans (strain ATCC 43123 / DSM 2839 / NBRC 102507 / CH34) (Ralstonia metallidurans)

Sub-pathway: isopentenyl diphosphate from 1-deoxy-D-xylulose 5-phosphate
Step 1 of 6: 1-deoxy-D-xylulose 5-phosphate reductoisomerase, gene dxr (Rmet_1441), UniProt Q1LNF2, EC 1.1.1.267
  1-deoxy-D-xylulose 5-phosphate + NADPH + H(+) => 2-C-methyl-D-erythritol 4-phosphate + NADP(+) [RHEA:13717]
  Cofactors: Mg(2+), Mn(2+)
  Evidence for the pathway: by sequence model
Step 3 of 6: 4-diphosphocytidyl-2-C-methyl-D-erythritol kinase, gene ispE (Rmet_0290), UniProt Q1LRQ0, EC 2.7.1.148
  4-CDP-2-C-methyl-D-erythritol + ATP = 4-CDP-2-C-methyl-D-erythritol 2-phosphate + ADP + H(+) [RHEA:18437]
  Function: Catalyzes the phosphorylation of the position 2 hydroxy group of 4-diphosphocytidyl-2C-methyl-D-erythritol.
  Evidence for the pathway: by sequence model
Step 4 of 6: 2-C-methyl-D-erythritol 2,4-cyclodiphosphate synthase, gene ispF (Rmet_1953), UniProt Q1LLZ4, EC 4.6.1.12
  4-CDP-2-C-methyl-D-erythritol 2-phosphate = 2-C-methyl-D-erythritol 2,4-cyclic diphosphate + CMP [RHEA:23864]
  Cofactors: a divalent metal cation
  Evidence for the pathway: by sequence model

Pathway: isopentenyl diphosphate biosynthesis via DXP pathway (isoprenoid biosynthesis) in Cupriavidus metallidurans (strain ATCC 43123 / DSM 2839 / NBRC 102507 / CH34) (Ralstonia metallidurans).
